Possible Homo sapiens genes, matched automatically to the figure's text: PRKAG2, PRKAA1, PRKAA2, PRKAB1, PRKAB2, PRKAG1, PRKAG3, ATF6, STIM1, DDIT3, BAX, BCL2

Caption: Schematic of the mechanism via which DIM mainly target SOCE to induce BGC-823 gastric cancer cells apoptosis and autophagy through Ca2+/AMPK/ER stress signaling pathway. DIM activate STIM1-mediated SOCE, which significantly increase intracellular Ca2+ concentration and subsequently leads to the activation of p-AMPK/p-ACC expression and ER stress. In ER stress, DIM mainly activate the ATF6-CHOP signaling pathway. In addition, AMPK signaling pathway is also a mediator of ER stress, which leads to apoptosis and autophagy.
Paper: 3,3'-Diindolylmethane induces gastric cancer cells death via STIM1 mediated store-operated calcium entry. Yang Ye, et al. Int J Biol Sci. 2021;17(5):1217-1233. PMC8040462, Figure 8
Pathway figure: The mechanism via which DIM mainly target SOCE to induce BGC-823 gastric cancer cells apoptosis and autophagy through Ca2+/AMPK/ER stress signaling pathway
